Pathway figure: Mutated and wild-type tyrosine kinase activation in cancer
Paper: Clinical Targeting of Mutated and Wild-Type Protein Tyrosine Kinases in Cancer. Justin M. Drake, et al. Mol Cell Biol. 2014 May;34(10):1722-1732. PMC4019040, F1
Text mining of the figure suggests these Homo sapiens genes: EGFR, LYN, SYK, BTK, ERBB2, FGF2, FGFR1, BCR

Caption: Mechanisms of mutated and wild-type tyrosine kinase activation in cancer. Three prototypical mechanisms of genetically altered tyrosine kinase activation as evidenced through genetic alterations. Shown are examples of mutations (A), amplifications (B), or translocations (C) that render a kinase constitutively active and thus contribute to the addiction of tumor cells on pathways driven by the genetically altered kinase. In the absence of genetic alterations (D to F), nonmutated tyrosine kinases can be activated via many different mechanisms and contribute to pathway signaling. In all cases, this pathway addiction leads to increased tumor cell proliferation and survival. In some cases, highly potent therapies that inhibit (red) the altered protein kinase have resulted in robust clinical outcomes. RTK, receptor tyrosine kinase; Chr, chromosome; Ph1, Philadelphia chromosome; BCR, breakpoint cluster region; Ag, antigen; BTK, Bruton's tyrosine kinase; PTP1B, protein tyrosine phosphatase 1B.
